# Quetiapine H1 Antihistamine Smooth Muscle Relaxation Action Pathway (SMP0174928, PW176614)

Organism: Homo sapiens
Category: Metabolite Pathway / Drug Action

## Summary
Quetiapine is an H1-antihistamine. H1-antihistamines interfere with the agonist action of histamine at the H1 receptor and are administered to attenuate inflammatory process in order to treat conditions such as allergic rhinitis, allergic conjunctivitis, and urticaria. H1-antihistamines act on H1 receptors in T-cells to inhibit the immune response, in blood vessels to constrict dilated blood vessels, and in smooth muscles of lungs and intestines to relax those muscles H1-antihistamines interfere with the agonist action of histamine at the H1 receptor and are administered to attenuate inflammatory process in order to treat conditions such as allergic rhinitis, allergic conjunctivitis, and urticaria. H1-antihistamines act on H1 receptors in T-cells to inhibit the immune response, in blood vessels to constrict dilated blood vessels, and in smooth muscles of lungs and intestines to relax those muscles. Allergies causes blood vessel dilation which causes swelling (edema) and fluid leakage. Quetiapine also inhibits the H1 histamine receptor on bronchiole smooth muscle myocytes. This normally activates the Gq signalling cascade which activates phospholipase C which catalyzes the production of Inositol 1,4,5-trisphosphate (IP3) and Diacylglycerol (DAG). Because of the inhibition, IP3 doesn't activate the release of calcium from the sarcoplasmic reticulum, and DAG doesn't activate the release of calcium into the cytosol of the endothelial cell. This causes a low concentration of calcium in the cytosol, and it, therefore, cannot bind to calmodulin.Calcium bound calmodulin is required for the activation of myosin light chain kinase. This prevents the phosphorylation of myosin light chain 3, causing an accumulation of myosin light chain 3. This causes muscle relaxation, opening up the bronchioles in the lungs, making breathing easier.

## Proteins
Protein kinase C alpha type (PRKCA, P17252); Myosin light chain kinase, smooth muscle (MYLK, Q15746); Histamine H1 receptor (HRH1, P35367); Voltage-dependent P/Q-type calcium channel subunit alpha-1A (CACNA1A, O00555); Voltage-dependent L-type calcium channel subunit beta-1 (CACNB1, Q02641); Voltage-dependent calcium channel subunit alpha-2/delta-2 (CACNA2D2, Q9NY47); Inositol 1,4,5-trisphosphate receptor type 1 (ITPR1, Q14643); Myosin light chain 3 (MYL3, P08590); Calmodulin-1 (CALM1, P0DP23); Phospholipase; Calmodulin; Kinase

## Genes in the diagram
GNAQ, PLCB1, PPP1CB

## Compounds and other labels in the diagram
Calcium; diacylglycerol; Histamine; Inhibition; Inositol 1,4,5-trisphosphate; Magnesium; Manganese; Phosphatidylinositol 4,5-bisphosphate; Protein; Quetiapine

## References
PMID 29126136, PMID 17139284, PMID 17016423, PMID 6387510, PMID 6385987, PMID 7925473, PMID 12508121, PMID 3417683, PMID 3357795, PMID 2789520, PMID 11118617, PMID 10760467, PMID 9628581, PMID 10198165, PMID 8575746